Regulon: NiaR regulon
Species: Clostridium nexile DSM 1787
Database: RegPrecise 3
Biological process: NAD biosynthesis
Effector: Niacin
Regulator family: NiaR
Regulator locus tag: CLONEX_03261
Regulog: NiaR - Clostridia-3
Regulator type: Transcription factor
Regulation mode: repressor
Size: 5 genes in 2 operons
Method: comparative genomics reconstruction; positions are relative to the first gene's start codon

Regulated operons:
Operon niaY
  Site: TGCTAGTGACAAGACACATGTA at -47 (score 5.8)
  niaY (CLONEX_03876): Predicted nicotinate-regulated transporter NiaY
Operon nadA-nadB-nadC-niaR
  Site: AGCATGTGTCTTGTCACCTGTA at -3 (score 6)
  nadA (CLONEX_03264): Quinolinate synthetase (EC 4.1.99.-)
  nadB (CLONEX_03263): L-aspartate oxidase (EC 1.4.3.16)
  nadC (CLONEX_03262): Quinolinate phosphoribosyltransferase [decarboxylating] (EC 2.4.2.19)
  niaR (CLONEX_03261): NAD biosynthesis transcription regulator, HTH_11 family
